misacylated tRNA(Ala) deacylase
KEGG ortholog K07050
Symbol: AARSD1, ALAX
EC: 3.1.1.-

[Functional classification]
- KEGG Orthology (KO) > Brite Hierarchies > Protein families: genetic information processing > Transfer RNA biogenesis
- Transfer RNA biogenesis > Eukaryotic type > Aminoacyl-tRNA synthetases (AARSs) > Trans-editing factors
- Transfer RNA biogenesis > Prokaryotic type > Aminoacyl-tRNA synthetases (AARSs) > Trans-editing factors

[Genes in model organisms]
- Homo sapiens (human): PTGES3L-AARSD1, AARSD1
- Mus musculus (house mouse): Aarsd1
- Drosophila melanogaster (fruit fly): CG10802
- Saccharomyces cerevisiae (budding yeast): YNL040W
- Rattus norvegicus (rat): Aarsd1
- Danio rerio (zebrafish): aarsd1
- Pseudomonas aeruginosa PAO1: PA2106

[Cross-references]
- COG: COG2872
- GO: 0002196 0043908

[References]
- Beebe K et al. Distinct domains of tRNA synthetase recognize the same base pair. Nature 451:90-3 (2008) doi:10.1038/nature06454
- Ahel I et al. Trans-editing of mischarged tRNAs. Proc Natl Acad Sci U S A 100:15422-7 (2003) doi:10.1073/pnas.2136934100
